Trifluridine
Homo sapiens, Comparative Toxicogenomics Database, MeSH D014271

Trifluridine results in increased cleavage of protein:
- CASP8, CASP9, CTSB, PARP1 (PMID 19816940)

Trifluridine results in increased activity of protein:
- NFE2L2 (PMID 30818834)
- NR1I2 (PMID 25455453)

Trifluridine affects the activity of protein:
- TP53 (PMID 35435491)

Interactions in context:
- CA 074 methyl ester inhibits the reaction [Trifluridine results in increased cleavage of CASP3 protein] (PMID 19816940)
- Trifluridine results in increased cleavage of and results in increased activity of CASP3 protein (PMID 19816940)
- CA 074 methyl ester inhibits the reaction [Trifluridine results in increased cleavage of CTSB protein] (PMID 19816940)
- [Trifluridine results in increased activity of NR1I2 protein] which results in increased expression of CYP3A4 mRNA (PMID 25455453)
- Trifluridine inhibits the reaction [Estradiol results in increased activity of ESR2 protein] (PMID 30818834)
- Trifluridine inhibits the reaction [XCT790 results in decreased activity of ESRRA protein] (PMID 30818834)
- Trifluridine inhibits the reaction [6-(4-chlorophenyl)imidazo(2,1-b)(1,3)thiazole-5-carbaldehyde O-(3,4-dichlorobenzyl)oxime results in increased activity of NR1I3 protein] (PMID 30818834)

Effects on cell and tissue processes:
- CA 074 methyl ester inhibits the reaction [Trifluridine results in increased apoptotic process], in Colon, Cell Line, Tumor (PMID 19816940)
- isoleucyl-glutamyl-threonyl-aspartic acid fluoromethyl ketone inhibits the reaction [Trifluridine results in increased apoptotic process], in Colon, Cell Line, Tumor (PMID 19816940)
- Trifluridine results in increased apoptotic process, in Colon, Cell Line, Tumor (PMID 19816940)
- Trifluridine results in decreased cell population proliferation, in Colon, Cell Line, Tumor (PMID 19816940)
